Ortholog: peptidoglycan lytic transglycosylase C
KEGG ortholog K08306
Symbol: mltC
EC: 4.2.2.29

[Functional classification]
* KEGG Orthology (KO) > Brite Hierarchies > Protein families: metabolism > Peptidoglycan biosynthesis and degradation proteins
* Enzymes > 4. Lyases > 4.2  Carbon-oxygen lyases > 4.2.2  Acting on polysaccharides > 4.2.2.29  peptidoglycan lytic transglycosylase
* Peptidoglycan biosynthesis and degradation proteins > Peptidoglycan biosynthesis and degradation > Lytic transglycosylase

[Genes in model organisms]
* Escherichia coli K-12 MG1655: mltC

[Cross-references]
* COG: COG0741
* GO: 0008933
* CAZy: GH23

[References]
* Dijkstra AJ and Keck W. Identification of new members of the lytic transglycosylase family in Haemophilus influenzae and Escherichia coli. Microb Drug Resist 2:141-5 (1996) PMID:9158737
* Artola-Recolons C et al. Structure and cell wall cleavage by modular lytic transglycosylase MltC of Escherichia coli. ACS Chem Biol 9:2058-66 (2014) doi:10.1021/cb500439c
